RAD9A: pathway-derived functional interactions
Reactome functional interaction network. Organism: Homo sapiens.

RAD9A acts on [activation, same complex, shared input] NBN.
RAD9A acts on [activation, same reaction] TREX2.
RAD9A acts on [activation] FAAP100, FANCA, FANCB, FANCC, FANCD2, FANCE, FANCF, FANCG, FANCI, FANCL, HES1, MCM2, MDM2, UBE2T.
RAD9A acts on [catalysis] TP53.
RAD9A acts on and is acted on by [activation, same complex, shared input] ATR.
RAD9A acts on and is acted on by [activation] CDK4.
RAD9A is acted on by [activation, same complex, shared input] ATM.
RAD9A is acted on by [activation] YWHAZ.
RAD9A is acted on by [catalysis, same complex, shared input] RAD17, RFC2, RFC3, RFC4, RFC5, RPA1, RPA2, RPA3.
RAD9A is acted on by [catalysis] ERCC1, ERCC4.
RAD9A is functionally linked, without direction, to [same complex, shared input] ATRIP, BARD1, BLM, BRCA1, BRIP1, CDC6, CEP164, CHEK1, CLSPN, DKC1, DNA2, EXO1, HSP90AA1, KAT5, MRE11, PTGES3, RAD50, RAD51, RAD52, RBBP8, RHNO1, RMI1, RMI2, SMARCAL1, TERT, TIMELESS, TIPIN, TOP3A, TOPBP1, WRN.
RAD9A is functionally linked, without direction, to [same complex] HUS1, RAD1.
RAD9A is functionally linked, without direction, to [shared input] BRCA2, SEM1.